MNXR164978: reaction in the MetaNetX namespace

Reaction: a [histone H3]-L-lysine-4 (MNXM1089746) + formaldehyde (MNXM1364673) + CO2 (MNXM13) + succinate (MNXM25) = a [histone H3]-N6-methyl-L-lysine-4 (MNXM1089747) + 2-oxoglutarate (MNXM1368744) + O2 (MNXM735438)
Mass and charge balanced.

The same reaction in each source database:
- MetaCyc RXN-20634: a [histone H3]-N6-methyl-L-lysine-4 + 2-oxoglutarate + dioxygen => a [histone H3]-L-lysine-4 + formaldehyde + succinate + CO2
